Pathway figure: EREG/EGFR Pathway in Tumor Progression
Paper: The Role of EREG/EGFR Pathway in Tumor Progression. Wan-Li Cheng, et al. Int J Mol Sci. 2021 Dec;22(23):12828. PMC8657471, F4
Text mining of the figure suggests these Homo sapiens genes: EGFR, EREG, AREG, ERBB2, JAK2, STAT3, CDH1, CDH2, RAB27B
Text mining of the figure suggests these Mus musculus genes: Egfr, Ereg, Areg, Erbb2, Jak2, Stat3, Cdh1, Cdh2, Caf, Rab27b

Caption: Elevated EREG expression in certain cell types may alter tumorigenesis and therapeutic response in the tumor microenvironment. (A) Inter-tumor heterogeneity may hinder the therapeutic efficiency of anti-EGFR treatments in head and neck squamous cell carcinomas (HNSCC). This may be caused by the dysregulated expression of factors, such as EREG, involved in the EGFR signaling pathway. Notably, basal-like cell lines are more sensitive to EGFR blockade alone or in combination with treatments targeting MEK, mTOR, or ERBB2. Additionally, EREG expression may be a predictive functional marker of anti-EGFR therapy in basal-like HNSCC. (B) The local resident normal fibroblasts (NFs) are converted to cancer-associated fibroblasts (CAFs) in oral squamous cell carcinoma (OSCC), which exhibit tumor-supportive properties. EREG is the most remarkably upregulated gene in CAFs. Overexpression of EREG in NFs activated the CAF phenotype. Mechanistically, the JAK2/STAT3 pathway was enhanced by EREG in parallel with increased IL-6 expression. IL-6 induced the JAK2/STAT3/EREG pathway in a feedback loop. Moreover, EREG-induced CAF activation promotes the epithelial-mesenchymal transition (EMT) necessary for migration and invasion, which depends on JAK2/STAT3 signaling and IL-6. (C) Among EGFR ligands, EREG significantly reduces the sensitivity of cells to EGFR TKI, which may be correlated with the resistance to erlotinib in NSCLC patients. EREG induces AKT phosphorylation in an ERBB2-dependent manner and attenuates TKI-induced apoptosis. Regardless of treatment, EREG induces the formation of EGFR/ERBB2 heterodimers. However, overexpression or knockdown of EREG in cancer cells has little effect on TKI sensitivity. EREG-rich macrophage conditioned medium induces EGFR-TKI resistance. (D) Rab27b mediates radioresistance in highly malignant glioblastoma (GBM) cells. In addition, Rab27b promotes the proliferation of neighboring cells through EREG-mediated paracrine signals after irradiation.
